ModelSEED model template for Gram-negative bacteria, version 7. Each reaction is followed by the functional roles that bring it into a model.

NADP + 2-trans,6-trans-Farnesol <=> NADPH + H+ + 2-trans,6-trans-Farnesal (rxn02337; conditional)
  requires: farnesol dehydrogenase (EC 1.1.1.216)
H2O + Farnesyldiphosphate => PPi + H+ + Farnesol (rxn11530; conditional)
NADPH + O2 + H+ + Methyl farnesoate => H2O + NADP + Juvenile hormone III (rxn11534; conditional)
H2O + Juvenile hormone III <=> H+ + Methanol + Juvenile hormone III acid (rxn11535; conditional)
S-Adenosyl-L-methionine + Juvenile hormone III acid <=> S-Adenosyl-homocysteine + Juvenile hormone III (rxn11537; conditional)
H2O + Juvenile hormone III <=> (10S)-Juvenile hormone III diol (rxn11539; gapfilling)
H2O + (10S)-Juvenile hormone III diol <=> H+ + Methanol + (10S)-Juvenile hormone III acid diol (rxn11536; conditional)
H2O + Juvenile hormone III acid <=> (10S)-Juvenile hormone III acid diol (rxn11538; gapfilling)
O2 + Ecdysone => H2O2 + 3-Dehydroecdysone (rxn01707; conditional)
NADH + H+ + 3-Dehydroecdysone <=> NAD + 3-Epiecdysone (rxn11526; gapfilling)
NADH + H+ + 3-Dehydroecdysone <=> NAD + Ecdysone (rxn11527; gapfilling)
ATP + (10S)-Juvenile hormone III diol => ADP + (10S)-Juvenile hormone III diol phosphate (rxn11540; gapfilling)

The pathway above is Insect hormone biosynthesis.